Organism: Shouchella clausii (strain KSM-K16) (Alkalihalobacillus clausii)

Sub-pathway: (S)-lactate from pyruvate
Step 1 of 1: L-lactate dehydrogenase, gene ldh (ABC2872), UniProt Q5WE04, EC 1.1.1.27
  (S)-lactate + NAD(+) = pyruvate + NADH + H(+) [RHEA:23444]
  Regulation: Allosterically activated by fructose 1,6-bisphosphate (FBP).
  Location: Cytoplasm
  Evidence for the pathway: by sequence model

Pathway: pyruvate fermentation to lactate (fermentation) in Shouchella clausii (strain KSM-K16) (Alkalihalobacillus clausii).
